Boosting the acetol production in methanotrophic biocatalyst Methylomonas sp. DH-1 by the coupling activity of heteroexpressed novel protein PmoD with endogenous particulate methane monooxygenase
Boosting the acetol production in methanotrophic biocatalyst Methylomonas sp. DH-1 by the coupling activity of heteroexpressed novel protein PmoD with endogenous particulate methane monooxygenase. Tin Hoang Trung Chau, et al. Biotechnol Biofuels Bioprod. 2022;15:7. PMC8764830, F5

Proposed acetone assimilation pathway in Methylomonas sp. DH-1. A Organization of related genes in the proposed acetone assimilation pathway on the chromosome of the methanotrophic Methylomonas sp. DH-1. B Particulate methane monooxygenase (pMMO; AYM39_RS18590, AYM39_RS18595, and AYM39_RS18600) co-expressed with novel PmoD (IT6_09410) of Methylacidiphilum sp. IT6 oxidizes acetone to acetol, which could be further oxidized to methylglyoxal by GMC oxidoreductase (AYM39_RS20165). Passive diffusion or active transportation via transporter protein (ABC transporter) may be responsible for the methylglyoxal transportation into the cytoplasm. Seven candidate genes (AYM39_RS20250, AYM39_RS03110, AYM39_RS04650, AYM39_RS09045, AYM39_RS14435, AYM39_RS16860, AYM39_RS21550) annotated as glyoxalase enzymes may convert methylglyoxal into S-lactoylglutathione, which can be further converted into lactate by hydroxyacylglutathione hydrolase (AYM39_RS06120) and then to pyruvate by putative lactate dehydrogenase (AYM39_RS04895, AYM39_RS13600). The generated pyruvate can be either converted to acetyl-CoA to enter the TCA cycle or to phosphoenolpyruvate (PEP) by PEP-synthase (AYM39_RS13170). The related genes are shown using their locus tags obtained from the genome of Methylomonas sp. DH-1 (GenBank accession number NZ_CP014360). The related reactions of the proposed pathway are demonstrated by dashed arrows
